Pathway figure: The Erythrobacter litoralis DSM 8509 general stress response by visible light
Paper: Regulation of the Erythrobacter litoralis DSM 8509 general stress response by visible light. Aretha Fiebig, et al. Mol Microbiol. ;112(2):442-460. PMC6703928, F8

Caption: A. Three HWE-family sensor histidine kinases (LovK, GsrK, and GsrP) control output of σEcfG-dependent transcription. The weight of arrows shows the relative regulatory contribution of each sensor kinase under light and dark conditions.B. Model of GSR control network including protein interactions (solid lines) and transcriptional output (dashed lines). Most, but not all, of the GSR pathway regulators are subject to feedback regulation. PhyR, which serves to integrate signals, and GsrK, the primary activating kinase, are not under transcriptional control of σEcfG, and are instead constitutively expressed. This feature of the GSR system in E. litoralis DSM 8509 likely necessitates a negative regulator to prevent constitutive activation of GSR transcription; GsrP fulfills this function.
